Organism: Homo sapiens (Human)

Member: E3 ubiquitin-protein ligase MARCHF1, gene MARCHF1, UniProt Q8TCQ1, EC 2.3.2.27
  S-ubiquitinyl-[E2 ubiquitin-conjugating enzyme]-L-cysteine + [acceptor protein]-L-lysine = [E2 ubiquitin-conjugating enzyme]-L-cysteine + N(6)-ubiquitinyl-[acceptor protein]-L-lysine.
  Location: Golgi apparatus, trans-Golgi network membrane; Multi-pass membrane protein. Lysosome membrane; Multi-pass membrane protein. Cytoplasmic vesicle membrane; Multi-pass membrane protein. Late endosome membrane; Multi-pass membrane protein. Early endosome membrane; Multi-pass membrane protein. Cell membrane; Multi-pass membrane protein
Member: Probable E3 ubiquitin-protein ligase MARCHF10, gene MARCHF10, UniProt Q8NA82, EC 2.3.2.27
  S-ubiquitinyl-[E2 ubiquitin-conjugating enzyme]-L-cysteine + [acceptor protein]-L-lysine = [E2 ubiquitin-conjugating enzyme]-L-cysteine + N(6)-ubiquitinyl-[acceptor protein]-L-lysine.
  Function: E3 ubiquitin-protein ligase (Probable). E3 ubiquitin ligases accept ubiquitin from an E2 ubiquitin-conjugating enzyme in the form of a thioester and then directly transfer the ubiquitin to targeted substrates.
Member: E3 ubiquitin-protein ligase MARCHF11, gene MARCHF11, UniProt A6NNE9, EC 2.3.2.27
  S-ubiquitinyl-[E2 ubiquitin-conjugating enzyme]-L-cysteine + [acceptor protein]-L-lysine = [E2 ubiquitin-conjugating enzyme]-L-cysteine + N(6)-ubiquitinyl-[acceptor protein]-L-lysine.
  Location: Cytoplasmic vesicle membrane; Multi-pass membrane protein
Member: E3 ubiquitin-protein ligase MARCHF2, gene MARCHF2, UniProt Q9P0N8, EC 2.3.2.27
  S-ubiquitinyl-[E2 ubiquitin-conjugating enzyme]-L-cysteine + [acceptor protein]-L-lysine = [E2 ubiquitin-conjugating enzyme]-L-cysteine + N(6)-ubiquitinyl-[acceptor protein]-L-lysine. PMID:14722266, PMID:16428329, PMID:32935379
  Location: Endoplasmic reticulum membrane; Multi-pass membrane protein. Lysosome membrane; Multi-pass membrane protein. Endosome membrane; Multi-pass membrane protein. Golgi apparatus membrane; Multi-pass membrane protein. Cytoplasm. Cell membrane; Multi-pass membrane protein
  Evidence for the pathway: experimental (PMID:17980554, PMID:23818989, PMID:31142615)
Member: E3 ubiquitin-protein ligase MARCHF3, gene MARCHF3, UniProt Q86UD3, EC 2.3.2.27
  S-ubiquitinyl-[E2 ubiquitin-conjugating enzyme]-L-cysteine + [acceptor protein]-L-lysine = [E2 ubiquitin-conjugating enzyme]-L-cysteine + N(6)-ubiquitinyl-[acceptor protein]-L-lysine.
  Location: Cytoplasmic vesicle membrane; Multi-pass membrane protein. Early endosome membrane; Multi-pass membrane protein
  Function: E3 ubiquitin-protein ligase which may be involved in endosomal trafficking. E3 ubiquitin ligases accept ubiquitin from an E2 ubiquitin-conjugating enzyme in the form of a thioester and then directly transfer the ubiquitin to targeted substrates.
Member: E3 ubiquitin-protein ligase MARCHF4, gene MARCHF4, UniProt Q9P2E8, EC 2.3.2.27
  S-ubiquitinyl-[E2 ubiquitin-conjugating enzyme]-L-cysteine + [acceptor protein]-L-lysine = [E2 ubiquitin-conjugating enzyme]-L-cysteine + N(6)-ubiquitinyl-[acceptor protein]-L-lysine.
  Location: Golgi apparatus membrane; Multi-pass membrane protein
Member: E3 ubiquitin-protein ligase MARCHF5, gene MARCHF5, UniProt Q9NX47, EC 2.3.2.27
  S-ubiquitinyl-[E2 ubiquitin-conjugating enzyme]-L-cysteine + [acceptor protein]-L-lysine = [E2 ubiquitin-conjugating enzyme]-L-cysteine + N(6)-ubiquitinyl-[acceptor protein]-L-lysine. PMID:26246171, PMID:31881323
  Location: Mitochondrion outer membrane; Multi-pass membrane protein. Endoplasmic reticulum membrane; Multi-pass membrane protein. Peroxisome membrane
  Function: Mitochondrial E3 ubiquitin-protein ligase that plays a crucial role in the control of mitochondrial morphology by acting as a positive regulator of mitochondrial fission and as an important regulator of immune response (PubMed:16874301, PubMed:17606867, PubMed:26246171, PubMed:31881323). Plays a crucial role in maintaining mitochondrial homeostasis by regulating the dynamics of mitochondria through the ubiquitination of key proteins involved in fission and fusion such as FIS1, DNM1L and MFN1 (PubMed:16874301, PubMed:17606867). Acts as a critical determinant of mitotic apoptosis through both MCL1-dependent and -independent pathways (By similarity). Turns off persistent immune signaling by degrading oligomeric complexes of retinoic acid-inducible gene I/DDX58 and mitochondrial antiviral-signaling protein/MAVS formed upon RNA virus infection (PubMed:26246171, PubMed:31881323, PubMed:40071916). Promotes STING-mediated type-I interferon production via 'Lys-63'-linked ubiquitination of STING1 thereby preserving its activity and preventing the formation of inactive STING1 polymers (PubMed:37916870). Plays also an essential role in the formation of PEX3-containing vesicles in the de novo biogenesis of peroxisomes from mitochondria (PubMed:39423820, PubMed:39423819). Acts as a regulator of NLRP3 inflammasome activation on the mitochondria by mediating the 'Lys-27'-linked polyubiquitination of NLRP3, positively regulating the NLRP3-NEK7 complex formation and NLRP3 oligomerization (PubMed:37575012).
  Function: (Microbial infection) Plays a positive role in Japanese encephalitis virus infection by catalyzing the 'Lys-27'-linked polyubiquitination of viral E protein to facilitate efficient viral attachment.
Member: E3 ubiquitin-protein ligase MARCHF6, gene MARCHF6, UniProt O60337, EC 2.3.2.27
  S-ubiquitinyl-[E2 ubiquitin-conjugating enzyme]-L-cysteine + [acceptor protein]-L-lysine = [E2 ubiquitin-conjugating enzyme]-L-cysteine + N(6)-ubiquitinyl-[acceptor protein]-L-lysine. PMID:15673284, PMID:29519897, PMID:31904814
  Location: Endoplasmic reticulum membrane; Multi-pass membrane protein
  Evidence for the pathway: experimental (PMID:15673284)
Member: E3 ubiquitin-protein ligase MARCHF7, gene MARCHF7, UniProt Q9H992, EC 2.3.2.27
  S-ubiquitinyl-[E2 ubiquitin-conjugating enzyme]-L-cysteine + [acceptor protein]-L-lysine = [E2 ubiquitin-conjugating enzyme]-L-cysteine + N(6)-ubiquitinyl-[acceptor protein]-L-lysine. PMID:25594175, PMID:37632749
  Location: Cytoplasm
  Function: E3 ubiquitin-protein ligase which may specifically enhance the E2 activity of HIP2. E3 ubiquitin ligases accept ubiquitin from an E2 ubiquitin-conjugating enzyme in the form of a thioester and then directly transfer the ubiquitin to targeted substrates (PubMed:16868077). May be involved in T-cell proliferation by regulating LIF secretion (By similarity). May play a role in lysosome homeostasis (PubMed:31270356). Promotes 'Lys-6', 'Lys-11' and 'Lys-63'-linked mixed polyubiquitination on ATG14 leading to the inhibition of autophagy by impairing the interaction between ATG14 and STX7 (PubMed:37632749). Participates in the dopamine-mediated negative regulation of the NLRP3 inflammasome by promoting its ubiquitination and subsequent degradation (PubMed:25594175).
Member: E3 ubiquitin-protein ligase MARCHF8, gene MARCHF8, UniProt Q5T0T0, EC 2.3.2.27
  S-ubiquitinyl-[E2 ubiquitin-conjugating enzyme]-L-cysteine + [acceptor protein]-L-lysine = [E2 ubiquitin-conjugating enzyme]-L-cysteine + N(6)-ubiquitinyl-[acceptor protein]-L-lysine. PMID:28320822, PMID:30759391, PMID:34183449, PMID:34285233, PMID:35019698, PMID:35503863
  Location: Golgi apparatus membrane. Endoplasmic reticulum membrane. Cytoplasmic vesicle membrane; Multi-pass membrane protein. Lysosome membrane; Multi-pass membrane protein. Early endosome membrane; Multi-pass membrane protein
Member: E3 ubiquitin-protein ligase MARCHF9, gene MARCHF9, UniProt Q86YJ5, EC 2.3.2.27
  S-ubiquitinyl-[E2 ubiquitin-conjugating enzyme]-L-cysteine + [acceptor protein]-L-lysine = [E2 ubiquitin-conjugating enzyme]-L-cysteine + N(6)-ubiquitinyl-[acceptor protein]-L-lysine.
  Location: Golgi apparatus membrane; Multi-pass membrane protein. Lysosome membrane; Multi-pass membrane protein
Member: Mediator of RNA polymerase II transcription subunit 8, gene MED8, UniProt Q96G25
  Location: Nucleus
  Function: Component of the Mediator complex, a coactivator involved in the regulated transcription of nearly all RNA polymerase II-dependent genes. Mediator functions as a bridge to convey information from gene-specific regulatory proteins to the basal RNA polymerase II transcription machinery. Mediator is recruited to promoters by direct interactions with regulatory proteins and serves as a scaffold for the assembly of a functional pre-initiation complex with RNA polymerase II and the general transcription factors. May play a role as a target recruitment subunit in E3 ubiquitin-protein ligase complexes and thus in ubiquitination and subsequent proteasomal degradation of target proteins.
Member: Multiple epidermal growth factor-like domains protein 8, gene MEGF8, UniProt Q7Z7M0
  Location: Cell membrane; Single-pass type I membrane protein
  Function: Substrate-recognition component of the MMM ubiquitin ligase complex, a multiprotein complex that acts as a negative regulator of smoothened signaling pathway by mediating the ubiquitination and degradation of smoothened (SMO) in primary cilia (PubMed:42190653). Within the MMM complex, MEGF8 both recognizes SMO and recruits the cytoplasmic E3 ubiquitin ligase MGRN1 (PubMed:42190653).
  Evidence for the pathway: experimental (PMID:42190653)
Member: E3 ubiquitin-protein ligase MGRN1, gene MGRN1, UniProt O60291, EC 2.3.2.27
  S-ubiquitinyl-[E2 ubiquitin-conjugating enzyme]-L-cysteine + [acceptor protein]-L-lysine = [E2 ubiquitin-conjugating enzyme]-L-cysteine + N(6)-ubiquitinyl-[acceptor protein]-L-lysine. PMID:24556679, PMID:42190653
  Location: Cytoplasm, cytosol. Cell membrane; Peripheral membrane protein. Nucleus. Early endosome. [Isoform 1]: Cytoplasm, cytosol. Nucleus. [Isoform 2]: Cytoplasm, cytosol. Nucleus. [Isoform 3]: Cytoplasm, cytosol. Cell membrane. [Isoform 4]: Cytoplasm, cytosol. Cell membrane
  Function: E3 ubiquitin-protein ligase, which mediates ubiquitination of target proteins, such as MC1R, MC4R, smoothened (SMO) and TSG101 (PubMed:17229889, PubMed:19703557, PubMed:24556679). Catalytic component of the MMM ubiquitin ligase complex, a multiprotein complex that acts as a negative regulator of smoothened signaling pathway by mediating the ubiquitination and degradation of SMO in primary cilia (PubMed:42190653). Catalytic component of a membrane-tethered ubiquitin ligase complex that acts as a negative regulator of melanocortin receptor signaling by mediating ubiquitination of MC1R and MC4R (By similarity). Mediates monoubiquitination at multiple sites of TSG101 in the presence of UBE2D1, thereby playing a role in the regulation of endosome-to-lysosome trafficking (PubMed:17229889, PubMed:19703557). Also acts as a regulator of transcription in aged neurons: translocates into the nucleus in response to proteotoxic stress and associates with ATF3 to potentiate the ATF3-mediated response to proteotoxic stress (PubMed:28475871). Acts as a regulator of microtubule polymerization by mediating 'Lys-6'-linked ubiquitination of alpha-tubulin (PubMed:24556679, PubMed:28902452). Involved in the degradation of misfolded protein aggregates via autophagy (PubMed:23756845).
  Evidence for the pathway: experimental (PMID:24556679, PMID:42190653)
Member: E3 ubiquitin-protein ligase MIB1, gene MIB1, UniProt Q86YT6, EC 2.3.2.27
  S-ubiquitinyl-[E2 ubiquitin-conjugating enzyme]-L-cysteine + [acceptor protein]-L-lysine = [E2 ubiquitin-conjugating enzyme]-L-cysteine + N(6)-ubiquitinyl-[acceptor protein]-L-lysine.
  Location: Cytoplasm. Cytoplasm, cytoskeleton, microtubule organizing center, centrosome, centriolar satellite. Cell membrane
Member: E3 ubiquitin-protein ligase MIB2, gene MIB2, UniProt Q96AX9, EC 2.3.2.27
  S-ubiquitinyl-[E2 ubiquitin-conjugating enzyme]-L-cysteine + [acceptor protein]-L-lysine = [E2 ubiquitin-conjugating enzyme]-L-cysteine + N(6)-ubiquitinyl-[acceptor protein]-L-lysine.
  Location: Cytoplasm. Endosome
  Function: E3 ubiquitin-protein ligase that mediates ubiquitination of Delta receptors, which act as ligands of Notch proteins. Positively regulates the Delta-mediated Notch signaling by ubiquitinating the intracellular domain of Delta, leading to endocytosis of Delta receptors.
Member: E3 ubiquitin-protein ligase MID2, gene MID2, UniProt Q9UJV3, EC 2.3.2.27
  S-ubiquitinyl-[E2 ubiquitin-conjugating enzyme]-L-cysteine + [acceptor protein]-L-lysine = [E2 ubiquitin-conjugating enzyme]-L-cysteine + N(6)-ubiquitinyl-[acceptor protein]-L-lysine. PMID:35266954
  Location: Cytoplasm. Cytoplasm, cytoskeleton
  Function: E3 ubiquitin-protein ligase that plays a role in microtubule stabilization (PubMed:35266954). Mediates the 'Lys-48'-linked polyubiquitination of LRRK2 to drive its localization to microtubules and its proteasomal degradation in neurons. This ubiquitination inhibits LRRK2 kinase activation by RAB29 (PubMed:35266954).
Member: E3 ubiquitin-protein ligase makorin-1, gene MKRN1, UniProt Q9UHC7, EC 2.3.2.27
  S-ubiquitinyl-[E2 ubiquitin-conjugating enzyme]-L-cysteine + [acceptor protein]-L-lysine = [E2 ubiquitin-conjugating enzyme]-L-cysteine + N(6)-ubiquitinyl-[acceptor protein]-L-lysine. PMID:19536131
  Function: E3 ubiquitin ligase catalyzing the covalent attachment of ubiquitin moieties onto substrate proteins. These substrates include FILIP1, p53/TP53, CDKN1A and TERT. Keeps cells alive by suppressing p53/TP53 under normal conditions, but stimulates apoptosis by repressing CDKN1A under stress conditions. Acts as a negative regulator of telomerase. Has negative and positive effects on RNA polymerase II-dependent transcription.
  Evidence for the pathway: experimental (PMID:19536131)
Member: E3 ubiquitin-protein ligase makorin-2, gene MKRN2, UniProt Q9H000, EC 2.3.2.27
  S-ubiquitinyl-[E2 ubiquitin-conjugating enzyme]-L-cysteine + [acceptor protein]-L-lysine = [E2 ubiquitin-conjugating enzyme]-L-cysteine + N(6)-ubiquitinyl-[acceptor protein]-L-lysine.
  Location: Cytoplasm. Nucleus
Member: E3 ubiquitin-protein ligase makorin-3, gene MKRN3, UniProt Q13064, EC 2.3.2.27
  S-ubiquitinyl-[E2 ubiquitin-conjugating enzyme]-L-cysteine + [acceptor protein]-L-lysine = [E2 ubiquitin-conjugating enzyme]-L-cysteine + N(6)-ubiquitinyl-[acceptor protein]-L-lysine. PMID:34692086, PMID:38705397
  Location: Nucleus
  Function: E3 ubiquitin ligase catalyzing the covalent attachment of ubiquitin moieties onto substrate proteins. Acts as a key developmental timer that helps ensure puberty begins at the appropriate age, by inhibiting premature activation of the reproductive hormone cascade. Epigenetically regulates GNRH1 transcription by disrupting the binding of methyl-DNA binding protein 3/MBD3 to the promoter of GNRH1. Mechanistically, mediates the non-proteolytic ubiquitination of MBD3 at multiple sites with 'Lys27' ubiquitin linkages and thereby regulates the methylation status of the genome, including GNRH1 promoter (PubMed:34692086). Modulates the stability and translation of GNRH1 mRNA by mediating the non-proteolytic ubiquitination of PABP family members PABPC1, PABPC3 and PABPC4 at multiple sites (PubMed:33744966). Also participates in the maintenance of genomic and epigenomic stability by regulating the abundance of APEX2 via 'Lys-48'-linked ubiquitination (PubMed:38705397).
Member: Putative E3 ubiquitin-protein ligase makorin-4, gene MKRN4P, UniProt Q13434, EC 2.3.2.27
  S-ubiquitinyl-[E2 ubiquitin-conjugating enzyme]-L-cysteine + [acceptor protein]-L-lysine = [E2 ubiquitin-conjugating enzyme]-L-cysteine + N(6)-ubiquitinyl-[acceptor protein]-L-lysine.
Member: Modulator of smoothened protein, gene MOSMO, UniProt Q8NHV5
  Location: Cell projection, cilium membrane; Multi-pass membrane protein. Cell membrane; Multi-pass membrane protein
  Function: Component of the MMM ubiquitin ligase complex, a multiprotein complex that acts as a negative regulator of smoothened signaling pathway by mediating the ubiquitination and degradation of smoothened (SMO) in primary cilia (PubMed:42190653). Plays a role in sonic hedgehog (SHH)-induced spinal neural progenitor cells differentiation (By similarity).
  Evidence for the pathway: experimental (PMID:42190653)
Member: E3 ubiquitin-protein ligase MSL2, gene MSL2, UniProt Q9HCI7, EC 2.3.2.27
  S-ubiquitinyl-[E2 ubiquitin-conjugating enzyme]-L-cysteine + [acceptor protein]-L-lysine = [E2 ubiquitin-conjugating enzyme]-L-cysteine + N(6)-ubiquitinyl-[acceptor protein]-L-lysine. PMID:19033443, PMID:21726816, PMID:23874665, PMID:30930284
  Location: Nucleus. Chromosome
  Function: Non-catalytic component of the MSL histone acetyltransferase complex, a multiprotein complex that mediates the majority of histone H4 acetylation at 'Lys-16' (H4K16ac), an epigenetic mark that prevents chromatin compaction (PubMed:16543150, PubMed:33837287). The MSL complex is required for chromosome stability and genome integrity by maintaining homeostatic levels of H4K16ac (PubMed:33837287). The MSL complex is also involved in gene dosage by promoting up-regulation of genes expressed by the X chromosome (By similarity). X up-regulation is required to compensate for autosomal biallelic expression (By similarity). The MSL complex also participates in gene dosage compensation by promoting expression of Tsix non-coding RNA (By similarity). MSL2 plays a key role in gene dosage by ensuring biallelic expression of a subset of dosage-sensitive genes, including many haploinsufficient genes (By similarity). Acts by promoting promoter-enhancer contacts, thereby preventing DNA methylation of one allele and creating a methylation-free environment for methylation-sensitive transcription factors such as SP1, KANSL1 and KANSL3 (By similarity). Also acts as an E3 ubiquitin ligase that promotes monoubiquitination of histone H2B at 'Lys-35' (H2BK34Ub), but not that of H2A (PubMed:21726816, PubMed:30930284). This activity is greatly enhanced by heterodimerization with MSL1 (PubMed:21726816, PubMed:30930284). H2B ubiquitination in turn stimulates histone H3 methylation at 'Lys-4' (H3K4me) and 'Lys-79' (H3K79me) and leads to gene activation, including that of HOXA9 and MEIS1 (PubMed:21726816). Also involved in the DNA damage response by mediating ubiquitination of TP53/p53 and TP53BP1 (PubMed:19033443, PubMed:23874665).
  Evidence for the pathway: experimental (PMID:19033443, PMID:21726816, PMID:23874665, PMID:30930284)
Member: Mitochondrial ubiquitin ligase activator of NFKB 1, gene MUL1, UniProt Q969V5, EC 2.3.2.27
  S-ubiquitinyl-[E2 ubiquitin-conjugating enzyme]-L-cysteine + [acceptor protein]-L-lysine = [E2 ubiquitin-conjugating enzyme]-L-cysteine + N(6)-ubiquitinyl-[acceptor protein]-L-lysine. PMID:18591963, PMID:21597459, PMID:22410793, PMID:28763789
  Location: Mitochondrion outer membrane; Multi-pass membrane protein. Peroxisome
  Evidence for the pathway: experimental (PMID:21597459, PMID:28763789)
Member: E3 ubiquitin-protein ligase MYCBP2, gene MYCBP2, UniProt O75592, EC 2.3.2.33
  [E2 ubiquitin-conjugating enzyme]-S-ubiquitinyl-L-cysteine + [acceptor protein]-L-threonine = [E2 ubiquitin-conjugating enzyme]-L-cysteine + [acceptor protein]-3-O-ubiquitinyl-L-threonine. PMID:29643511
  Location: Nucleus. Cell projection, axon. Cytoplasm, cytoskeleton
  Function: Atypical E3 ubiquitin-protein ligase which specifically mediates ubiquitination of threonine and serine residues on target proteins, instead of ubiquitinating lysine residues (PubMed:29643511). Shows esterification activity towards both threonine and serine, with a preference for threonine, and acts via two essential catalytic cysteine residues that relay ubiquitin to its substrate via thioester intermediates (PubMed:29643511). Interacts with the E2 enzymes UBE2D1, UBE2D3, UBE2E1 and UBE2L3 (PubMed:18308511, PubMed:29643511). Plays a key role in neural development, probably by mediating ubiquitination of threonine residues on target proteins (Probable). Involved in different processes such as regulation of neurite outgrowth, synaptic growth, synaptogenesis and axon degeneration (By similarity). Required for the formation of major central nervous system axon tracts (By similarity). Required for proper axon growth by regulating axon navigation and axon branching: acts by regulating the subcellular location and stability of MAP3K12/DLK (By similarity). Required for proper localization of retinogeniculate projections but not for eye-specific segregation (By similarity). Regulates axon guidance in the olfactory system (By similarity). Involved in Wallerian axon degeneration, an evolutionarily conserved process that drives the loss of damaged axons: acts by promoting destabilization of NMNAT2, probably via ubiquitination of NMNAT2 (By similarity). Catalyzes ubiquitination of threonine and/or serine residues on NMNAT2, consequences of threonine and/or serine ubiquitination are however unknown (PubMed:29643511). Regulates the internalization of TRPV1 in peripheral sensory neurons (By similarity). Mediates ubiquitination and subsequent proteasomal degradation of TSC2/tuberin (PubMed:18308511, PubMed:27278822). Independently of the E3 ubiquitin-protein ligase activity, also acts as a guanosine exchange factor (GEF) for RAN in neurons of dorsal root ganglia (PubMed:26304119). May function as a facilitator or regulator of transcriptional activation by MYC (PubMed:9689053). Acts in concert with HUWE1 to regulate the circadian clock gene expression by promoting the lithium-induced ubiquitination and degradation of NR1D1 (PubMed:20534529).
  Evidence for the pathway: experimental (PMID:18308511, PMID:29643511)
Member: E3 ubiquitin-protein ligase MYLIP, gene MYLIP, UniProt Q8WY64, EC 2.3.2.27
  S-ubiquitinyl-[E2 ubiquitin-conjugating enzyme]-L-cysteine + [acceptor protein]-L-lysine = [E2 ubiquitin-conjugating enzyme]-L-cysteine + N(6)-ubiquitinyl-[acceptor protein]-L-lysine.
  Regulation: Can bind 1 iron ion per dimer. Iron binding seems to decrease LDLR degradation activity.
  Location: Cytoplasm. Cell membrane; Peripheral membrane protein
  Function: E3 ubiquitin-protein ligase that mediates ubiquitination and subsequent proteasomal degradation of myosin regulatory light chain (MRLC), LDLR, VLDLR and LRP8. Activity depends on E2 enzymes of the UBE2D family. Proteasomal degradation of MRLC leads to inhibit neurite outgrowth in presence of NGF by counteracting the stabilization of MRLC by saposin-like protein (CNPY2/MSAP) and reducing CNPY2-stimulated neurite outgrowth. Acts as a sterol-dependent inhibitor of cellular cholesterol uptake by mediating ubiquitination and subsequent degradation of LDLR.
Member: E3 ubiquitin-protein ligase NEDD4, gene NEDD4, UniProt P46934, EC 2.3.2.26
  S-ubiquitinyl-[E2 ubiquitin-conjugating enzyme]-L-cysteine + [acceptor protein]-L-lysine = [E2 ubiquitin-conjugating enzyme]-L-cysteine + N(6)-ubiquitinyl-[acceptor protein]-L-lysine. PMID:11342538, PMID:17218260, PMID:21399620, PMID:19920177
  Regulation: Activated by NDFIP1- and NDFIP2-binding.
  Location: Cytoplasm. Nucleus. Cell membrane; Peripheral membrane protein
  Function: E3 ubiquitin-protein ligase which accepts ubiquitin from an E2 ubiquitin-conjugating enzyme in the form of a thioester and then directly transfers the ubiquitin to targeted substrates. Specifically ubiquitinates 'Lys-63' in target proteins (PubMed:19920177, PubMed:21399620, PubMed:23644597). Involved in the pathway leading to the degradation of VEGFR-2/KDFR, independently of its ubiquitin-ligase activity. Monoubiquitinates IGF1R at multiple sites, thus leading to receptor internalization and degradation in lysosomes (By similarity). Ubiquitinates FGFR1, leading to receptor internalization and degradation in lysosomes (PubMed:21765395). Promotes ubiquitination of RAPGEF2 (PubMed:11598133). According to PubMed:18562292 the direct link between NEDD4 and PTEN regulation through polyubiquitination described in PubMed:17218260 is questionable. Involved in ubiquitination of ERBB4 intracellular domain E4ICD (By similarity). Part of a signaling complex composed of NEDD4, RAP2A and TNIK which regulates neuronal dendrite extension and arborization during development (By similarity). Ubiquitinates TNK2 and regulates EGF-induced degradation of EGFR and TNF2 (PubMed:20086093). Ubiquitinates BRAT1 and this ubiquitination is enhanced in the presence of NDFIP1 (PubMed:25631046). Ubiquitinates DAZAP2, leading to its proteasomal degradation (PubMed:11342538). Ubiquitinates POLR2A (PubMed:19920177). Functions as a platform to recruit USP13 to form an NEDD4-USP13 deubiquitination complex that plays a critical role in cleaving the 'Lys-48'-linked ubiquitin chains of VPS34 and then stabilizing VPS34, thus promoting the formation of autophagosomes (PubMed:32101753).
  Function: (Microbial infection) Involved in the ubiquitination of Ebola virus protein VP40 which plays a role in viral budding.
  Evidence for the pathway: experimental (PMID:23644597)
Member: E3 ubiquitin-protein ligase NEDD4-like, gene NEDD4L, UniProt Q96PU5, EC 2.3.2.26, 2.3.2.36
  S-ubiquitinyl-[E2 ubiquitin-conjugating enzyme]-L-cysteine + [acceptor protein]-L-lysine = [E2 ubiquitin-conjugating enzyme]-L-cysteine + N(6)-ubiquitinyl-[acceptor protein]-L-lysine. PMID:28820317
  [E2 ubiquitin-conjugating enzyme]-S-ubiquitinyl-L-cysteine + [acceptor protein]-L-cysteine = [E2 ubiquitin-conjugating enzyme]-L-cysteine + [acceptor protein]-S-ubiquitinyl-L-cysteine. PMID:33608556
  Regulation: Activated by NDFIP1- and NDFIP2-binding.
  Location: Cytoplasm. Golgi apparatus. Endosome, multivesicular body
Member: E3 ubiquitin-protein ligase NEURL1, gene NEURL1, UniProt O76050, EC 2.3.2.27
  S-ubiquitinyl-[E2 ubiquitin-conjugating enzyme]-L-cysteine + [acceptor protein]-L-lysine = [E2 ubiquitin-conjugating enzyme]-L-cysteine + N(6)-ubiquitinyl-[acceptor protein]-L-lysine.
  Location: Cytoplasm, perinuclear region. Cell membrane; Peripheral membrane protein. Perikaryon. Cell projection, dendrite. Postsynaptic density
Member: E3 ubiquitin-protein ligase NEURL1B, gene NEURL1B, UniProt A8MQ27, EC 2.3.2.27
  S-ubiquitinyl-[E2 ubiquitin-conjugating enzyme]-L-cysteine + [acceptor protein]-L-lysine = [E2 ubiquitin-conjugating enzyme]-L-cysteine + N(6)-ubiquitinyl-[acceptor protein]-L-lysine.
  Location: Cytoplasm
Member: Neuralized-like protein 2, gene NEURL2, UniProt Q9BR09
  Location: Cytoplasm
  Function: Plays an important role in the process of myofiber differentiation and maturation. Probable substrate-recognition component of a SCF-like ECS (Elongin BC-CUL2/5-SOCS-box protein) E3 ubiquitin-protein ligase complex, which mediates the ubiquitination of proteins. Probably contributes to catalysis through recognition and positioning of the substrate and the ubiquitin-conjugating enzyme. During myogenesis, controls the ubiquitination and degradation of the specific pool of CTNNB1/beta-catenin located at the sarcolemma (By similarity).
Member: E3 ubiquitin-protein ligase NEURL3, gene NEURL3, UniProt Q96EH8, EC 2.3.2.27
  S-ubiquitinyl-[E2 ubiquitin-conjugating enzyme]-L-cysteine + [acceptor protein]-L-lysine = [E2 ubiquitin-conjugating enzyme]-L-cysteine + N(6)-ubiquitinyl-[acceptor protein]-L-lysine. PMID:35792897, PMID:38667302
  Location: Cytoplasm
  Function: E3 ubiquitin-protein ligase that plays a role in various biological processes such as lung development or innate immunity (PubMed:30111563). Seems to utilize UBE2E1. Promotes innate antiviral response by catalyzing 'Lys-63'-linked ubiquitination of IRF7 (PubMed:35792897). Also inhibits hepatitis C virus assembly by directly binding to viral E1 envelope glycoprotein to disrupt its interaction with E2 (PubMed:30111563). Plays an essential role in TLR4-mediated activation of MAPK pathways by promoting 'Lys-48'-linked polyubiquitination of the phosphatase DUSP1/MKP1 (PubMed:38667302).
  Evidence for the pathway: experimental (PMID:35792897)
Member: E3 ubiquitin-protein ligase NHLRC1, gene NHLRC1, UniProt Q6VVB1, EC 2.3.2.27
  S-ubiquitinyl-[E2 ubiquitin-conjugating enzyme]-L-cysteine + [acceptor protein]-L-lysine = [E2 ubiquitin-conjugating enzyme]-L-cysteine + N(6)-ubiquitinyl-[acceptor protein]-L-lysine.
  Location: Endoplasmic reticulum. Nucleus
Member: E3 ubiquitin-protein ligase PDZRN3, gene PDZRN3, UniProt Q9UPQ7, EC 2.3.2.27
  S-ubiquitinyl-[E2 ubiquitin-conjugating enzyme]-L-cysteine + [acceptor protein]-L-lysine = [E2 ubiquitin-conjugating enzyme]-L-cysteine + N(6)-ubiquitinyl-[acceptor protein]-L-lysine.
  Location: Synapse. Cytoplasm
Member: E3 ubiquitin-protein ligase pellino homolog 1, gene PELI1, UniProt Q96FA3, EC 2.3.2.27
  S-ubiquitinyl-[E2 ubiquitin-conjugating enzyme]-L-cysteine + [acceptor protein]-L-lysine = [E2 ubiquitin-conjugating enzyme]-L-cysteine + N(6)-ubiquitinyl-[acceptor protein]-L-lysine. PMID:29883609, PMID:30952868, PMID:33215753, PMID:34706239
  Location: Chromosome
  Function: E3 ubiquitin ligase catalyzing the covalent attachment of ubiquitin moieties onto substrate proteins (PubMed:12496252, PubMed:17675297, PubMed:29883609, PubMed:30952868). Involved in the TLR and IL-1 signaling pathways via interaction with the complex containing IRAK kinases and TRAF6 (PubMed:12496252, PubMed:17675297). Acts as a positive regulator of inflammatory response in microglia through activation of NF-kappa-B and MAP kinase (By similarity). Mediates 'Lys-63'-linked polyubiquitination of IRAK1 allowing subsequent NF-kappa-B activation (PubMed:12496252, PubMed:17675297). Conjugates 'Lys-63'-linked ubiquitin chains to the adapter protein ASC/PYCARD, which in turn is crucial for NLRP3 inflammasome activation (PubMed:34706239). Mediates 'Lys-48'-linked polyubiquitination of RIPK3 leading to its subsequent proteasome-dependent degradation; preferentially recognizes and mediates the degradation of the 'Thr-182' phosphorylated form of RIPK3 (PubMed:29883609). Negatively regulates necroptosis by reducing RIPK3 expression (PubMed:29883609). Mediates 'Lys-63'-linked ubiquitination of RIPK1 (PubMed:29883609). Following phosphorylation by ATM, catalyzes 'Lys-63'-linked ubiquitination of NBN, promoting DNA repair via homologous recombination (PubMed:30952868). Negatively regulates activation of the metabolic mTORC1 signaling pathway by mediating 'Lys-63'-linked ubiquitination of mTORC1-inhibitory protein TSC1 and thereby promoting TSC1/TSC2 complex stability (PubMed:33215753).
  Evidence for the pathway: experimental (PMID:30952868)
Member: E3 ubiquitin-protein ligase pellino homolog 2, gene PELI2, UniProt Q9HAT8, EC 2.3.2.27
  S-ubiquitinyl-[E2 ubiquitin-conjugating enzyme]-L-cysteine + [acceptor protein]-L-lysine = [E2 ubiquitin-conjugating enzyme]-L-cysteine + N(6)-ubiquitinyl-[acceptor protein]-L-lysine. PMID:17675297, PMID:38917796
  Evidence for the pathway: experimental (PMID:17675297, PMID:38917796)
Member: E3 ubiquitin-protein ligase pellino homolog 3, gene PELI3, UniProt Q8N2H9, EC 2.3.2.27
  S-ubiquitinyl-[E2 ubiquitin-conjugating enzyme]-L-cysteine + [acceptor protein]-L-lysine = [E2 ubiquitin-conjugating enzyme]-L-cysteine + N(6)-ubiquitinyl-[acceptor protein]-L-lysine. PMID:12874243, PMID:17675297
  Function: E3 ubiquitin ligase catalyzing the covalent attachment of ubiquitin moieties onto substrate proteins (PubMed:12874243, PubMed:17675297). Involved in the TLR and IL-1 signaling pathways via interaction with the complex containing IRAK kinases and TRAF6 (PubMed:12874243). Mediates 'Lys-63'-linked polyubiquitination of IRAK1 (PubMed:12874243). Can activate AP1/JUN and ELK1 (PubMed:12874243). Acts as a regulator of innate immunity by mediating 'Lys-63'-linked polyubiquitination of RIPK2 downstream of NOD1 and NOD2, thereby transforming RIPK2 into a scaffolding protein for downstream effectors, ultimately leading to activation of the NF-kappa-B and MAP kinases signaling (By similarity). Catalyzes 'Lys-63'-linked polyubiquitination of RIPK2 in parallel of XIAP (By similarity).
  Evidence for the pathway: experimental (PMID:12874243, PMID:17675297)
Member: Peroxisome biogenesis factor 10, gene PEX10, UniProt O60683, EC 2.3.2.27
  S-ubiquitinyl-[E2 ubiquitin-conjugating enzyme]-L-cysteine + [acceptor protein]-L-lysine = [E2 ubiquitin-conjugating enzyme]-L-cysteine + N(6)-ubiquitinyl-[acceptor protein]-L-lysine. PMID:24662292
  Regulation: The E3 ubiquitin-protein ligase activity is stimulated by PEX12.
  Location: Peroxisome membrane; Multi-pass membrane protein
  Function: E3 ubiquitin-protein ligase component of a retrotranslocation channel required for peroxisome organization by mediating export of the PEX5 receptor from peroxisomes to the cytosol, thereby promoting PEX5 recycling (PubMed:24662292). The retrotranslocation channel is composed of PEX2, PEX10 and PEX12; each subunit contributing transmembrane segments that coassemble into an open channel that specifically allows the passage of PEX5 through the peroxisomal membrane (By similarity). PEX10 also regulates PEX5 recycling by acting as a E3 ubiquitin-protein ligase (PubMed:24662292). When PEX5 recycling is compromised, PEX10 catalyzes polyubiquitination of PEX5 during its passage through the retrotranslocation channel, leading to its degradation (By similarity).
  Evidence for the pathway: experimental (PMID:24662292)
Member: Peroxisome assembly protein 12, gene PEX12, UniProt O00623
  Location: Peroxisome membrane; Multi-pass membrane protein
  Function: Component of a retrotranslocation channel required for peroxisome organization by mediating export of the PEX5 receptor from peroxisomes to the cytosol, thereby promoting PEX5 recycling (PubMed:24662292, PubMed:9354782, PubMed:9632816). The retrotranslocation channel is composed of PEX2, PEX10 and PEX12; each subunit contributing transmembrane segments that coassemble into an open channel that specifically allows the passage of PEX5 through the peroxisomal membrane (By similarity). PEX12 also regulates PEX5 recycling by activating the E3 ubiquitin-protein ligase activity of PEX10 (PubMed:24662292). When PEX5 recycling is compromised, PEX12 stimulates PEX10-mediated polyubiquitination of PEX5, leading to its subsequent degradation (By similarity).
  Evidence for the pathway: experimental (PMID:24662292)
Member: Peroxisome biogenesis factor 2, gene PEX2, UniProt P28328, EC 2.3.2.27, 2.3.2.36
  [E2 ubiquitin-conjugating enzyme]-S-ubiquitinyl-L-cysteine + [acceptor protein]-L-cysteine = [E2 ubiquitin-conjugating enzyme]-L-cysteine + [acceptor protein]-S-ubiquitinyl-L-cysteine.
  S-ubiquitinyl-[E2 ubiquitin-conjugating enzyme]-L-cysteine + [acceptor protein]-L-lysine = [E2 ubiquitin-conjugating enzyme]-L-cysteine + N(6)-ubiquitinyl-[acceptor protein]-L-lysine. PMID:34903883
  Location: Peroxisome membrane; Multi-pass membrane protein
  Evidence for the pathway: experimental (PMID:24662292, PMID:27597759)
Member: E3 ubiquitin-protein ligase PHF7, gene PHF7, UniProt Q9BWX1, EC 2.3.2.27
  S-ubiquitinyl-[E2 ubiquitin-conjugating enzyme]-L-cysteine + [acceptor protein]-L-lysine = [E2 ubiquitin-conjugating enzyme]-L-cysteine + N(6)-ubiquitinyl-[acceptor protein]-L-lysine.
  Location: Nucleus
  Evidence for the pathway: by similarity
Member: E3 ubiquitin-protein ligase Praja-2, gene PJA2, UniProt O43164, EC 2.3.2.27
  S-ubiquitinyl-[E2 ubiquitin-conjugating enzyme]-L-cysteine + [acceptor protein]-L-lysine = [E2 ubiquitin-conjugating enzyme]-L-cysteine + N(6)-ubiquitinyl-[acceptor protein]-L-lysine. PMID:12036302, PMID:21423175
  Location: Cytoplasm. Cell membrane. Endoplasmic reticulum membrane; Peripheral membrane protein. Golgi apparatus membrane; Peripheral membrane protein. Synapse. Postsynaptic density. Cytoplasm, cytoskeleton, microtubule organizing center, centrosome
  Function: Has E2-dependent E3 ubiquitin-protein ligase activity (PubMed:12036302, PubMed:21423175). Responsible for ubiquitination of cAMP-dependent protein kinase type I and type II-alpha/beta regulatory subunits and for targeting them for proteasomal degradation. Essential for PKA-mediated long-term memory processes (PubMed:21423175). Through the ubiquitination of MFHAS1, positively regulates the TLR2 signaling pathway that leads to the activation of the downstream p38 and JNK MAP kinases and promotes the polarization of macrophages toward the pro-inflammatory M1 phenotype (PubMed:28471450). Plays a role in ciliogenesis by ubiquitinating OFD1 (PubMed:33934390).
  Evidence for the pathway: experimental (PMID:12036302, PMID:21423175)

Pathway: protein ubiquitination (protein modification) in Homo sapiens (Human). (part 7 of 13)
